Operon: ywjA->ywjB operon
Species: Bacillus subtilis 168
Database: SubtiWiki

Genes in order:
1. ywjA (BSU_37230): ABC transporter (ATP-binding protein)
2. ywjB (BSU_37220): unknown

Repressed by: fur
Sigma factor: sigB
